Nigakinone
KEGG compound C17879

Properties:
  Formula: C15H10N2O3
  Exact mass: 266.0691
  Mol weight: 266.2515

Cross-references:
  CAS: 18110-86-6
  PubChem: 96024130
  ChEBI: 81365
  NIKKAJI: J40.346F
